Advances in Immunosuppressive Agents Based on Signal Pathway
Advances in Immunosuppressive Agents Based on Signal Pathway. Zhiqing Xu, et al. Front Pharmacol. 2022;13:917162. PMC9178660, F2

Mechanistic map of the NF-κB signaling pathway. BAFF, B-lymphocyte activating factor; Bcl, B-cell lymphoma; BLC, blood lactic acid; cIAP, cytoplasmic inhibitor apoptosisprotein; COX2, cyclooxygenase 2; ELC, ELongin C; ICAM, intercellular cell adhesion molecule; IL, interleukin; IRAK, interleukin-1 receptor-associated kinase; LPS, lipopolysaccharide; LT, Leukotriene; MIP, macrophage inflammatory protein; MyD: myeloid differentiation factor; RIP, receptor-interacting protein; SDF, stromal cell-derived factor; SLC, secondary lymphoid tissue chemokine; TNF, tumor necrosis factor; TRADD, TNF receptor-associated death domain; TRAF, tumor necrosis factor receptor associated factor The figure is created with BioRender.com.

Automatic matches of the figure's words to Homo sapiens gene names (unchecked): TNF, TRADD, TRAF2, TRAF5, TRAF6, IRAK1, IRAK4, MYD88, TOLLIP, RELB, TRAF3, LTBR, MT-CO2
